Pathway: L-threonine biosynthesis
Organism: Mannheimia succiniciproducens (strain KCTC 0769BP / MBEL55E)

Class: Amino-acid biosynthesis

Sub-pathway: L-threonine from L-aspartate
Step 4 of 5: Homoserine kinase, gene thrB (MS1702), UniProt Q65RV1, EC 2.7.1.39
  L-homoserine + ATP = O-phospho-L-homoserine + ADP + H(+) [RHEA:13985]
  Location: Cytoplasm
  Evidence for the pathway: by sequence model
